A drug

Properties:
- Formula: C12H11NO6
- Exact mass: 265.0586
- Mol weight: 265.22

Efficacy:
- Antiparkinsonian, COMT inhibitor

Targets:
- COMT

Pathways of the targets:
- Dopaminergic synapse (hsa04728)

Class:
- Neuropsychiatric agent
- DG01497  Catechol O-methyltransferase inhibitor

The drug described above: Nitecapone (INN)
KEGG drug D03241

Classification:
- Drug groups > Neuropsychiatric agent > DG01497  Catechol O-methyltransferase inhibitor
- Target-based classification of drugs > Enzymes > Transferases (EC2) > Methyltransferases > COMT

Comment:
- Nitrocatechols

Cross-references:
- CAS: 116313-94-1
- PubChem: 17397394
- PDB-CCD: EAO[PDBj]
- LigandBox: D03241
- NIKKAJI: J227.994K
